SSX1 (Homo sapiens): relations recorded in Comparative Toxicogenomics Database
Pathway Commons computed the links between genes from records about chemicals. Many just mean that two genes share a chemical or a treatment in the cited papers.

SSX1 has its expression controlled by NOG [PMID 27188386].
SSX1 is affected by 5-aza-2'-deoxycytidine [PMID 18240144, 19401350, 20381863, 21856257]; Copper [PMID 20971185]; S-(1,2-dichlorovinyl)-L-cysteine [PMID 35811015]; all-trans-retinoic acid [PMID 33167477]; benzo[a]pyrene [PMID 27901495]; dorsomorphin [PMID 27188386]; formaldehyde [PMID 27905399]; kojic acid [PMID 16595896]; paracetamol [PMID 26690555]; phenylmercury acetate [PMID 26272509, 27188386]; temozolomide [PMID 31758290].